Dexamethasone (part 7 of 7)
Rattus norvegicus, Comparative Toxicogenomics Database, MeSH D003907

- Dexamethasone promotes the reaction [Catecholamines results in increased lipid catabolic process], in Intra-Abdominal Fat (PMID 12906939)
- Progesterone inhibits the reaction [Dexamethasone promotes the reaction [Catecholamines results in increased lipid catabolic process]], in Intra-Abdominal Fat (PMID 12906939)
- Atorvastatin inhibits the reaction [Dexamethasone results in increased lipid droplet formation], in Bone and Bones, Mesenchymal Stem Cells, Cells, Cultured (PMID 38971901)
- [Dexamethasone co-treated with Ascorbic Acid co-treated with Indomethacin] results in increased lipid droplet formation, in Molar, Dental Pulp, Stem Cells, Cells, Cultured, Adipocytes (PMID 28758259)
- Dexamethasone results in increased lipid droplet formation, in Bone and Bones, Mesenchymal Stem Cells, Cells, Cultured (PMID 38971901)
- caffeic acid phenethyl ester inhibits the reaction [Dexamethasone results in increased lipid oxidation], in Femur (PMID 28363435)
- caffeic acid phenethyl ester inhibits the reaction [[Dexamethasone results in increased lipid oxidation] which results in increased abundance of Malondialdehyde], in Femur (PMID 28363435)
- Dexamethasone affects lipid oxidation, in Liver (PMID 35866224)
- [Dexamethasone affects lipid oxidation] which results in increased abundance of Malondialdehyde, in Liver (PMID 35866224)
- Dexamethasone inhibits the reaction [[lipopolysaccharide, Escherichia coli O111 B4 results in increased lipid oxidation] which results in increased abundance of Malondialdehyde], in Heart (PMID 26089034)
- Dexamethasone inhibits the reaction [[Oleic Acid results in increased lipid oxidation] which results in increased abundance of Lipid Peroxides], in Lung (PMID 37696682)
- Dexamethasone inhibits the reaction [[Tobacco Smoke Pollution results in increased lipid oxidation] which results in increased abundance of Malondialdehyde], in Lung (PMID 32812458)
- Dexamethasone promotes the reaction [Losartan inhibits the reaction [[Tobacco Smoke Pollution results in increased lipid oxidation] which results in increased abundance of Malondialdehyde]], in Lung (PMID 32812458)
- Dexamethasone results in increased lipid oxidation, in Femur (PMID 28363435)
- [Dexamethasone results in increased lipid oxidation] which results in increased abundance of Malondialdehyde, in Femur (PMID 28363435)
- Losartan promotes the reaction [Dexamethasone inhibits the reaction [[Tobacco Smoke Pollution results in increased lipid oxidation] which results in increased abundance of Malondialdehyde]], in Lung (PMID 32812458)
- Ubiquinone inhibits the reaction [[Dexamethasone affects lipid oxidation] which results in increased abundance of Malondialdehyde], in Liver (PMID 35866224)
- Dexamethasone results in increased locomotion involved in locomotory behavior (PMID 34189720)
- Dexamethasone promotes the reaction [diethyl maleate results in increased membrane lipid catabolic process], in Liver, Hepatocytes (PMID 6284950)
- Dexamethasone promotes the reaction [isoprothiolane metabolite results in increased membrane lipid catabolic process], in Microsomes (PMID 9285037)
- Dexamethasone results in decreased memory (PMID 34189720)
- Ubiquinone inhibits the reaction [Dexamethasone results in increased mitochondrial depolarization], in Liver, Mitochondria (PMID 35866224)
- Dexamethasone results in increased mitochondrion organization, in Liver, Mitochondria (PMID 35866224)
- Dexamethasone results in increased negative regulation of cell population proliferation, in Insulin-Secreting Cells, Cell Line, Tumor (PMID 32791177)
- Dexamethasone promotes the reaction [Terbutaline results in increased negative regulation of glial cell proliferation], in Neuroglia, Cell Line, Tumor (PMID 29524569)
- Dexamethasone results in increased negative regulation of glial cell proliferation, in Neuroglia, Cell Line, Tumor (PMID 29524569)
- Terbutaline promotes the reaction [Dexamethasone results in increased negative regulation of glial cell proliferation], in Neuroglia, Cell Line, Tumor (PMID 29524569)
- Dexamethasone results in increased negative regulation of histone H3-K14 acetylation, in Pancreas (PMID 32791177)
- Dexamethasone results in increased negative regulation of histone H3-K27 acetylation, in Pancreas (PMID 32791177)
- Dexamethasone results in increased negative regulation of histone H3-K27 acetylation, in Insulin-Secreting Cells, Cell Line, Tumor (PMID 32791177)
- trichostatin A inhibits the reaction [Dexamethasone results in increased negative regulation of histone H3-K27 acetylation], in Insulin-Secreting Cells, Cell Line, Tumor (PMID 32791177)
- Dexamethasone results in increased negative regulation of histone H3-K9 acetylation, in Pancreas (PMID 32791177)
- AGTR2 protein inhibits the reaction [Dexamethasone results in increased negative regulation of insulin secretion], in Insulin-Secreting Cells, Cell Line, Tumor (PMID 32791177)
- Dexamethasone results in increased negative regulation of insulin secretion, in Serum (PMID 32791177)
- Dexamethasone results in increased negative regulation of insulin secretion, in Insulin-Secreting Cells, Cell Line, Tumor (PMID 32791177)
- Mifepristone inhibits the reaction [Dexamethasone results in increased negative regulation of insulin secretion], in Insulin-Secreting Cells, Cell Line, Tumor (PMID 32791177)
- Dexamethasone results in increased negative regulation of mitochondrial membrane potential, in Chondrocytes, Cells, Cultured (PMID 38286393)
- Dexamethasone results in increased negative regulation of neuroblast proliferation, in Neural Stem Cells, Cells, Cultured (PMID 29524569)
- Dexamethasone results in increased negative regulation of organ growth, in Pancreas (PMID 32791177)
- Dexamethasone results in increased negative regulation of organ growth, in Ovary (PMID 34537908)
- Dexamethasone results in increased negative regulation of organ growth, in Adrenal Glands (PMID 35246761)
- Dexamethasone results in increased negative regulation of ovarian follicle development, in Ovarian Follicle (PMID 34537908)
- Dexamethasone results in increased negative regulation of transcription by RNA polymerase II, in Insulin-Secreting Cells, Cell Line, Tumor (PMID 25851902)
- Dexamethasone results in increased negative regulation of type B pancreatic cell development, in Pancreas (PMID 32791177)
- Dexamethasone results in decreased neural precursor cell proliferation, in Dentate Gyrus, Neural Stem Cells (PMID 33619658)
- Dexamethasone results in decreased neural precursor cell proliferation, in Fetus, Dentate Gyrus, Neural Stem Cells (PMID 33619658)
- Dexamethasone results in decreased neurogenesis, in Fetus, Dentate Gyrus, Neural Stem Cells (PMID 33619658)
- Dexamethasone results in decreased neurogenesis, in Dentate Gyrus, Neural Stem Cells (PMID 33619658)
- Dexamethasone results in decreased neuron fate commitment, in Neural Stem Cells, Cells, Cultured (PMID 29524569)
- Dexamethasone inhibits the reaction [Carrageenan results in increased neutrophil extravasation], in Exudates and Transudates (PMID 7542281)
- Dexamethasone results in decreased neutrophil extravasation, in Kidney (PMID 11557319)
- Dexamethasone results in decreased neutrophil extravasation, in Colon, Intestinal Mucosa (PMID 11820457)
- oxyhyponitrite inhibits the reaction [Dexamethasone results in decreased neutrophil extravasation], in Kidney (PMID 11557319)
- Dexamethasone inhibits the reaction [[Tobacco Smoke Pollution affects nitric oxide metabolic process] which results in decreased abundance of Nitric Oxide], in Lung (PMID 32812458)
- Dexamethasone promotes the reaction [Losartan inhibits the reaction [[Tobacco Smoke Pollution affects nitric oxide metabolic process] which results in decreased abundance of Nitric Oxide]], in Lung (PMID 32812458)
- Losartan promotes the reaction [Dexamethasone inhibits the reaction [[Tobacco Smoke Pollution affects nitric oxide metabolic process] which results in decreased abundance of Nitric Oxide]], in Lung (PMID 32812458)
- Dexamethasone affects norepinephrine biosynthetic process, in Cerebral Cortex (PMID 29935188)
- Dexamethasone affects norepinephrine biosynthetic process, in Mesencephalon (PMID 29935188)
- Dexamethasone affects norepinephrine biosynthetic process, in Brain Stem (PMID 29935188)
- Dexamethasone results in decreased norepinephrine biosynthetic process, in Liver (PMID 21453761)
- Dexamethasone results in decreased norepinephrine biosynthetic process, in Heart (PMID 21453761)
- Dexamethasone results in decreased norepinephrine biosynthetic process, in Cerebellum (PMID 29935188)
- cobaltous chloride promotes the reaction [[Dexamethasone co-treated with Ascorbic Acid co-treated with beta-glycerophosphoric acid] results in increased ossification], in Bone Marrow, Mesenchymal Stem Cells, Cells, Cultured (PMID 31472278)
- [Dexamethasone co-treated with ascorbate-2-phosphate co-treated with beta-glycerophosphoric acid] results in increased ossification, in Molar, Dental Pulp, Stem Cells, Cells, Cultured, Osteoblasts (PMID 28758259)
- [Dexamethasone co-treated with Ascorbic Acid co-treated with beta-glycerophosphoric acid] results in increased ossification, in Bone Marrow, Mesenchymal Stem Cells, Cells, Cultured (PMID 31472278)
- iodopravadoline inhibits the reaction [cobaltous chloride promotes the reaction [[Dexamethasone co-treated with Ascorbic Acid co-treated with beta-glycerophosphoric acid] results in increased ossification]], in Bone Marrow, Mesenchymal Stem Cells, Cells, Cultured (PMID 31472278)
- iodopravadoline inhibits the reaction [[Dexamethasone co-treated with Ascorbic Acid co-treated with beta-glycerophosphoric acid] results in increased ossification], in Bone Marrow, Mesenchymal Stem Cells, Cells, Cultured (PMID 31472278)
- [beta-glycerophosphoric acid co-treated with Ascorbic Acid co-treated with Dexamethasone] results in increased osteoblast development, in Fetus, Skull, Cells, Cultured (PMID 27028516)
- Hydrogen Peroxide inhibits the reaction [[beta-glycerophosphoric acid co-treated with Ascorbic Acid co-treated with Dexamethasone] results in increased osteoblast development], in Fetus, Skull, Cells, Cultured (PMID 27028516)
- Quercetin inhibits the reaction [Hydrogen Peroxide inhibits the reaction [[beta-glycerophosphoric acid co-treated with Ascorbic Acid co-treated with Dexamethasone] results in increased osteoblast development]], in Fetus, Skull, Cells, Cultured (PMID 27028516)
- Dexamethasone results in increased ovarian follicle atresia, in Ovarian Follicle (PMID 34537908)
- Atorvastatin inhibits the reaction [[Dexamethasone affects phosphate ion homeostasis] which results in decreased abundance of Phosphates], in Serum (PMID 38971901)
- Dexamethasone affects phosphate ion homeostasis, in Serum (PMID 38971901)
- [Dexamethasone affects phosphate ion homeostasis] which results in decreased abundance of Phosphates, in Serum (PMID 38971901)
- Dexamethasone results in increased positive regulation of antral ovarian follicle growth, in Ovarian Follicle (PMID 34537908)
- Active Hexose Correlated Compound inhibits the reaction [Dexamethasone results in increased positive regulation of apoptotic DNA fragmentation], in Thymus Gland (PMID 11137978)
- Dexamethasone results in increased positive regulation of apoptotic DNA fragmentation, in Thymus Gland (PMID 11137978)
- Dexamethasone results in increased positive regulation of apoptotic process, in Aorta, Muscle, Smooth (PMID 11426834)
- Dexamethasone inhibits the reaction [Glucose results in increased positive regulation of ATP biosynthetic process], in Insulin-Secreting Cells, Cell Line, Tumor (PMID 25851902)
- Dexamethasone inhibits the reaction [dinitrophenyl-bovine serum albumin results in increased positive regulation of basophil degranulation], in Basophils, Cell Line, Tumor (PMID 31751647)
- Dexamethasone promotes the reaction [Flutamide results in increased positive regulation of cell death], in Hepatocytes, Cells, Cultured (PMID 8014883)
- Dexamethasone results in increased positive regulation of cell death, in Retina (PMID 25447644)
- Dexamethasone results in increased positive regulation of cell death, in Insulin-Secreting Cells, Cell Line, Tumor (PMID 25851902)
- Dexamethasone results in decreased positive regulation of cell population proliferation, in Neural Stem Cells, Cells, Cultured (PMID 27816694)
- Dexamethasone inhibits the reaction [Paraquat results in increased positive regulation of cellular extravasation], in Lung (PMID 25891457)
- Dexamethasone results in increased positive regulation of dopaminergic neuron differentiation, in PC12 Cells (PMID 29524569)
- [Dexamethasone results in increased positive regulation of dopaminergic neuron differentiation] which results in increased expression of TH protein, in PC12 Cells (PMID 29524569)
- Dexamethasone results in decreased positive regulation of glial cell differentiation, in Neural Stem Cells, Cells, Cultured (PMID 27816694)
- Dexamethasone results in increased positive regulation of glial cell differentiation, in Neuroglia, Cell Line, Tumor (PMID 29524569)
- [Dexamethasone results in increased susceptibility to Terbutaline] which results in increased positive regulation of glial cell differentiation, in Neuroglia, Cell Line, Tumor (PMID 29524569)
- Terbutaline promotes the reaction [Dexamethasone results in increased positive regulation of glial cell differentiation], in Neuroglia, Cell Line, Tumor (PMID 29524569)
- Dexamethasone results in increased positive regulation of glucocorticoid mediated signaling pathway, in Insulin-Secreting Cells, Cell Line, Tumor (PMID 25851902)
- [1-Methyl-3-isobutylxanthine co-treated with Dexamethasone co-treated with INS protein] inhibits the reaction [TGFB1 protein results in increased positive regulation of hepatic stellate cell activation], in Hepatic Stellate Cells, Cell Line (PMID 26739621, 29535048)
- PTPN1 protein inhibits the reaction [[1-Methyl-3-isobutylxanthine co-treated with Dexamethasone co-treated with INS protein] inhibits the reaction [TGFB1 protein results in increased positive regulation of hepatic stellate cell activation]], in Hepatic Stellate Cells, Cell Line (PMID 26739621)
- Dexamethasone results in increased positive regulation of hepatocyte differentiation, in Pancreas, Stem Cells, Cell Line (PMID 27427493)
- Dexamethasone results in increased positive regulation of hippocampal neuron apoptotic process, in Hippocampus, Neurons, Cell Line (PMID 31518422)
- Dexamethasone results in increased positive regulation of hydrogen peroxide biosynthetic process, in Plasma (PMID 24587916)
- LTF protein inhibits the reaction [Dexamethasone results in increased positive regulation of hydrogen peroxide biosynthetic process], in Plasma (PMID 24587916)
- Dexamethasone inhibits the reaction [Colforsin results in increased positive regulation of insulin secretion involved in cellular response to glucose stimulus], in Insulin-Secreting Cells, Cell Line, Tumor (PMID 25851902)
- Dexamethasone results in decreased positive regulation of insulin secretion involved in cellular response to glucose stimulus, in Insulin-Secreting Cells, Cell Line, Tumor (PMID 25851902)
- Dexamethasone results in decreased positive regulation of insulin secretion involved in cellular response to glucose stimulus, in Islets of Langerhans (PMID 25851902)
- Dexamethasone inhibits the reaction [IL1B protein results in increased positive regulation of NF-kappaB transcription factor activity], in Insulin-Secreting Cells, Cell Line, Tumor (PMID 25851902)
- Dexamethasone inhibits the reaction [Paraquat results in increased positive regulation of nitric oxide biosynthetic process], in Lung, Macrophages, Alveolar (PMID 34218561)
- caffeic acid phenethyl ester inhibits the reaction [Dexamethasone results in decreased positive regulation of osteoblast differentiation], in Femur (PMID 28363435)
- [Dexamethasone co-treated with beta-glycerophosphoric acid co-treated with Ascorbic Acid] results in increased positive regulation of osteoblast differentiation, in Bone Marrow Cells, Stem Cells, Cells, Cultured (PMID 30639440)
- Dexamethasone results in decreased positive regulation of osteoblast differentiation, in Femur (PMID 28363435)
- caffeic acid phenethyl ester inhibits the reaction [Dexamethasone results in increased positive regulation of osteoclast differentiation], in Femur (PMID 28363435)
- Dexamethasone results in increased positive regulation of osteoclast differentiation, in Femur (PMID 28363435)
- Dexamethasone results in decreased positive regulation of oxygen metabolic process, in Insulin-Secreting Cells, Cell Line, Tumor (PMID 25851902)
- Dexamethasone results in increased positive regulation of protein localization to nucleus, in Ovary (PMID 34537908)
- [Dexamethasone results in increased positive regulation of protein localization to nucleus] which affects the localization of NR3C1 protein, in Ovary (PMID 34537908)
- Dexamethasone results in increased positive regulation of pyroptosis, in Chondrocytes, Cells, Cultured (PMID 38286393)
- PPARG protein inhibits the reaction [Dexamethasone results in increased positive regulation of pyroptosis], in Chondrocytes, Cells, Cultured (PMID 38286393)
- benzamil inhibits the reaction [[[Dexamethasone co-treated with Spironolactone] results in increased abundance of Glucocorticoids] which results in increased positive regulation of sodium ion transport], in Kidney Tubules, Collecting, Cells, Cultured (PMID 1328298)
- Colchicine inhibits the reaction [[[Dexamethasone co-treated with Spironolactone] results in increased abundance of Glucocorticoids] which results in increased positive regulation of sodium ion transport], in Kidney Tubules, Collecting, Cells, Cultured (PMID 1328298)
- Cycloheximide inhibits the reaction [[[Dexamethasone co-treated with Spironolactone] results in increased abundance of Glucocorticoids] which results in increased positive regulation of sodium ion transport], in Kidney Tubules, Collecting, Cells, Cultured (PMID 1328298)
- [[Dexamethasone co-treated with Spironolactone] results in increased abundance of Glucocorticoids] which results in increased positive regulation of sodium ion transport, in Kidney Tubules, Collecting, Cells, Cultured (PMID 1328298)
- caffeic acid phenethyl ester inhibits the reaction [Dexamethasone results in decreased positive regulation of superoxide dismutase activity], in Femur (PMID 28363435)
- Dexamethasone results in decreased positive regulation of superoxide dismutase activity, in Femur (PMID 28363435)
- Dexamethasone results in increased positive regulation of transcription by RNA polymerase II, in Insulin-Secreting Cells, Cell Line, Tumor (PMID 25851902)
- Carbidopa inhibits the reaction [Dexamethasone results in increased positive regulation of urine volume], in Urine (PMID 10334502)
- Dexamethasone results in increased positive regulation of urine volume, in Urine (PMID 10334502, 2719105)
- Haloperidol inhibits the reaction [Dexamethasone results in increased positive regulation of urine volume], in Urine (PMID 10334502)
- Mifepristone inhibits the reaction [Dexamethasone results in increased positive regulation of urine volume], in Urine (PMID 2719105)
- 17-(dimethylaminoethylamino)-17-demethoxygeldanamycin inhibits the reaction [[Dexamethasone affects protein import into nucleus] which results in increased import of NR3C1 protein], in Pancreas, Cell Line, Tumor (PMID 31778773)
- Dexamethasone affects protein import into nucleus, in Pancreas, Cell Line, Tumor (PMID 31778773)
- [Dexamethasone affects protein import into nucleus] which results in increased import of NR3C1 protein, in Pancreas, Cell Line, Tumor (PMID 31778773)
- trichostatin A inhibits the reaction [[Dexamethasone affects protein import into nucleus] which results in increased import of NR3C1 protein], in Pancreas, Cell Line, Tumor (PMID 31778773)
- tubacin inhibits the reaction [[Dexamethasone affects protein import into nucleus] which results in increased import of NR3C1 protein], in Pancreas, Cell Line, Tumor (PMID 31778773)
- Dexamethasone results in increased protein lipidation, in Liver (PMID 33359579)
- Dexamethasone promotes the reaction [Flutamide results in increased protein modification process], in Hepatocytes, Cells, Cultured (PMID 8014883)
- Dexamethasone promotes the reaction [Flutamide results in increased protein modification process], in Liver, Microsomes (PMID 8386241)
- Dexamethasone promotes the reaction [tianeptine results in increased protein modification process], in Liver (PMID 2818624)
- [Dexamethasone affects proteoglycan metabolic process] which results in decreased abundance of Proteoglycans, in Fetus, Femur, Growth Plate, Extracellular Matrix, Chondrocytes (PMID 35148621)
- Dexamethasone inhibits the reaction [Aflatoxin B1 promotes the reaction [fumonisin B1 results in increased reactive oxygen species biosynthetic process]], in Liver, Cell Line, Transformed (PMID 28181396)
- Dexamethasone inhibits the reaction [Aflatoxin B1 results in increased reactive oxygen species biosynthetic process], in Liver, Cell Line, Transformed (PMID 28181396)
- Dexamethasone inhibits the reaction [fumonisin B1 promotes the reaction [Aflatoxin B1 results in increased reactive oxygen species biosynthetic process]], in Liver, Cell Line, Transformed (PMID 28181396)
- Acetylcysteine inhibits the reaction [Dexamethasone results in increased reactive oxygen species metabolic process], in Osteoblasts, Cells, Cultured (PMID 24239970)
- Dexamethasone affects reactive oxygen species metabolic process, in Liver (PMID 35866224)
- [Dexamethasone affects reactive oxygen species metabolic process] which results in increased abundance of Reactive Oxygen Species, in Liver (PMID 35866224)
- [Dexamethasone affects reactive oxygen species metabolic process] which results in increased abundance of Reactive Oxygen Species, in Chondrocytes, Cells, Cultured (PMID 38286393)
- Dexamethasone results in increased reactive oxygen species metabolic process, in Osteoblasts, Cells, Cultured (PMID 24239970)
- Ubiquinone inhibits the reaction [[Dexamethasone affects reactive oxygen species metabolic process] which results in increased abundance of Reactive Oxygen Species], in Liver (PMID 35866224)
- Dexamethasone affects regulation of blood pressure, in Cardiovascular System (PMID 16603690)
- Dexamethasone affects regulation of blood pressure, in Tail (PMID 24218149)
- Dexamethasone affects regulation of blood pressure, in Blood (PMID 24587916)
- [[Dexamethasone results in decreased activity of NOS2 protein] which co-treated with Norepinephrine] results in increased regulation of blood pressure, in Blood Vessels (PMID 9865512)
- Dexamethasone results in increased regulation of blood pressure, in Cardiovascular System (PMID 2719105)
- Dexamethasone results in increased regulation of blood pressure, in Blood Vessels (PMID 19644504)
- LTF protein inhibits the reaction [Dexamethasone affects regulation of blood pressure], in Blood (PMID 24587916)
- Mifepristone inhibits the reaction [Dexamethasone results in increased regulation of blood pressure], in Cardiovascular System (PMID 2719105)
- Dexamethasone results in increased regulation of cell size, in Pancreas, Cells (PMID 19158320)
- Dexamethasone affects regulation of membrane potential, in Aorta, Myocytes, Smooth Muscle, Cells, Cultured (PMID 8179849)
- Dexamethasone affects regulation of mitochondrial membrane potential, in Liver, Mitochondria (PMID 35866224)
- Dexamethasone results in decreased regulation of organ growth, in Thymus Gland (PMID 19644504)
- Carbidopa inhibits the reaction [Dexamethasone results in increased renal sodium excretion], in Urine (PMID 10334502)
- Dexamethasone results in increased renal sodium excretion, in Urine (PMID 10334502)
- Haloperidol inhibits the reaction [Dexamethasone results in increased renal sodium excretion], in Urine (PMID 10334502)
- Dexamethasone results in increased response to chemical (PMID 35595036)
- [Dexamethasone results in increased response to chemical] affects the susceptibility to [Lithium co-treated with Pilocarpine] (PMID 35595036)
- Dexamethasone inhibits the reaction [Cadmium Chloride results in increased response to oxidative stress], in Hepatocytes, Cells, Cultured (PMID 19997867)
- Dexamethasone results in increased response to oxidative stress, in Substantia Nigra (PMID 19969022)
- Dexamethasone inhibits the reaction [Arsanilic Acid affects righting reflex], in Body Regions (PMID 30628712)
- Dexamethasone results in decreased spermatogenesis, in Spermatozoa (PMID 36790081)
- Dexamethasone inhibits the reaction [Oleic Acid results in decreased superoxide dismutase activity], in Lung (PMID 37696682)
- Dexamethasone inhibits the reaction [Tobacco Smoke Pollution results in decreased superoxide dismutase activity], in Lung (PMID 32812458)
- Dexamethasone promotes the reaction [Losartan inhibits the reaction [Tobacco Smoke Pollution results in decreased superoxide dismutase activity]], in Lung (PMID 32812458)
- Dexamethasone results in decreased superoxide dismutase activity, in Liver (PMID 35866224)
- Losartan promotes the reaction [Dexamethasone inhibits the reaction [Tobacco Smoke Pollution results in decreased superoxide dismutase activity]], in Lung (PMID 32812458)
- Ubiquinone inhibits the reaction [Dexamethasone results in decreased superoxide dismutase activity], in Liver (PMID 35866224)
- Dexamethasone inhibits the reaction [Arsanilic Acid affects swimming behavior] (PMID 30628712)
- Dexamethasone affects testosterone biosynthetic process, in Fetus, Testis (PMID 33983380)
- [Dexamethasone affects testosterone biosynthetic process] which results in decreased abundance of Testosterone, in Fetus, Testis (PMID 33983380)
- Dexamethasone results in decreased testosterone biosynthetic process, in Serum (PMID 29902490)
- Dexamethasone results in decreased testosterone biosynthetic process, in Testis (PMID 29902490)
- Dexamethasone affects thyroid hormone metabolic process, in Hepatocytes, Cells, Cultured (PMID 39909212)
- [Dexamethasone affects thyroid hormone metabolic process] which results in increased secretion of Thyroxine, in Hepatocytes, Cells, Cultured (PMID 39909212)
- [Dexamethasone affects thyroid hormone metabolic process] which results in increased secretion of thyroxine glucuronide, in Hepatocytes, Cells, Cultured (PMID 39909212)
- Dexamethasone results in decreased transmission of nerve impulse, in Sciatic Nerve (PMID 21282223)
- Dexamethasone inhibits the reaction [[Acetylcholine co-treated with Lipopolysaccharides] results in increased vasoconstriction], in Lung (PMID 10598616)
- Dexamethasone inhibits the reaction [[Bradykinin co-treated with Lipopolysaccharides] results in increased vasoconstriction], in Lung (PMID 10598616)
- Dexamethasone inhibits the reaction [Cyclosporine results in increased vasoconstriction], in Kidney (PMID 10484530)
- Dexamethasone inhibits the reaction [Norepinephrine inhibits the reaction [Calcium results in increased vasoconstriction]], in Tail, Arteries (PMID 16603690)
- Dexamethasone inhibits the reaction [Norepinephrine results in increased vasoconstriction], in Mesenteric Arteries (PMID 17562850)
- Dexamethasone results in decreased vasoconstriction, in Mesenteric Arteries (PMID 17562850)
- Dexamethasone results in increased vasoconstriction, in Lung (PMID 3631295)
- Progesterone inhibits the reaction [Dexamethasone results in increased vasoconstriction], in Lung (PMID 3631295)
- Dexamethasone results in increased vasodilation, in Kidney (PMID 10484530)
- Dexamethasone results in increased xenobiotic catabolic process, in Liver, Microsomes (PMID 9817083)
- [Dexamethasone results in increased xenobiotic catabolic process] which results in increased metabolism of nonylphenol, in Liver, Microsomes (PMID 9817083)
- Dexamethasone results in increased xenobiotic metabolic process, in Intestines, Epithelial Cells, Microsomes (PMID 11091129)
- Dexamethasone results in increased xenobiotic metabolic process, in Microsomes, Liver (PMID 11091129)
- [Dexamethasone results in increased xenobiotic metabolic process] which results in increased chemical synthesis of 1-hydroxymethylmidazolam, in Intestines, Epithelial Cells, Microsomes (PMID 11091129)
- [Dexamethasone results in increased xenobiotic metabolic process] which results in increased chemical synthesis of 1-hydroxymethylmidazolam, in Microsomes, Liver (PMID 11091129)
- [Dexamethasone results in increased xenobiotic metabolic process] which results in increased chemical synthesis of 4-hydroxymidazolam, in Intestines, Epithelial Cells, Microsomes (PMID 11091129)
- [Dexamethasone results in increased xenobiotic metabolic process] which results in increased chemical synthesis of 4-hydroxymidazolam, in Microsomes, Liver (PMID 11091129)
- [Dexamethasone results in increased xenobiotic metabolic process] which results in increased hydroxylation of Midazolam, in Intestines, Epithelial Cells, Microsomes (PMID 11091129)
- [Dexamethasone results in increased xenobiotic metabolic process] which results in increased hydroxylation of Midazolam, in Microsomes, Liver (PMID 11091129)
- Dexamethasone results in increased zinc ion transmembrane transport, in Choroid Plexus, Epithelial Cells, Cell Line, Transformed (PMID 24311739)
- [Dexamethasone results in increased zinc ion transmembrane transport] which results in increased export of Zinc, in Choroid Plexus, Epithelial Cells, Cell Line, Transformed (PMID 24311739)
